APOO (Homo sapiens): relations recorded in Comparative Toxicogenomics Database
Gene-to-gene relations here were derived automatically, often by joining two papers through a shared chemical. They need not mean that one gene acts on the other.

APOO has its expression controlled by INS [PMID 28628672].
APOO is affected by 2-methylcholine [PMID 21179406]; 3-isobutyl-1-methyl-7H-xanthine [PMID 28628672]; 4,4'-sulfonyldiphenol [PMID 31601247, 31945527]; Arsenic [PMID 25304211]; Resveratrol [PMID 23557933]; acrylamide [PMID 32763439]; all-trans-retinoic acid [PMID 33167477]; benzo[a]pyrene [PMID 21632981, 27901495]; benzo[e]pyrene [PMID 30157460]; bisphenol A [PMID 28628672, 31601247]; bisphenol F [PMID 28628672]; cisplatin [PMID 27392435]; cyclosporin A [PMID 25562108]; dexamethasone [PMID 28628672]; indometacin [PMID 28628672]; ivermectin [PMID 32959892]; methapyrilene [PMID 30157460]; sodium arsenite [PMID 34032870]; sunitinib [PMID 31533062]; valproic acid [PMID 15901671, 25979313, 29154799, 29501571].